lsy-6 (WB:WBGene00003088)
Organism: Caenorhabditis elegans
Type: Gene Ontology causal activity model

Annotated activities:
- lsy-6 has mRNA 3'-UTR binding; input cog-1 [mutant phenotype: PMID 14685240]
- lsy-6 acts in miRNA-mediated post-transcriptional gene silencing [direct assay: PMID 14685240]
- lsy-6 acts in determination of left/right asymmetry in nervous system [mutant phenotype: PMID 14685240]